BCL2L11 (BCL2-like 11 (apoptosis facilitator))
Signalling relations curated in SPIKE. Organism: Homo sapiens.

Member of: BH3 fam (family)
Upstream: MIR20A inhibits (-) BCL2L11. Western blot [Doebele 2010, PMID 20299512]
Upstream: MIR19A inhibits (-) BCL2L11. Western blot [Doebele 2010, PMID 20299512]
Upstream: MIR18A inhibits (-) BCL2L11. Western blot [Doebele 2010, PMID 20299512]
Upstream: MIR17 inhibits (-) BCL2L11. Western blot [Doebele 2010, PMID 20299512]
Upstream: MIR222 inhibits (-) BCL2L11. Luciferase activity assay [Terasawa 2009, PMID 19438724]
Upstream: MIR221 inhibits (-) BCL2L11. Luciferase activity assay [Terasawa 2009, PMID 19438724]
Upstream: Caspases, effector activates (+) BCL2L11 by proteolytic processing [Chen 2004, PMID 14732682]
Upstream: MIR32 inhibits (-) BCL2L11 [Ambs 2008, PMID 18676839]
Upstream: E2F1 activates (+) BCL2L11 by transcription regulation. Generated from Curie catalysis cre911 and reaction () [Calzone 2008, PMID 18319725]
Upstream: DYNLL1 inhibits (-) BCL2L11 by physical interaction [Day 2004, PMID 14561217] [Puthalakath 1999, PMID 10198631]
Upstream: MIR25 inhibits (-) BCL2L11 [Kan 2009, PMID 19422085] [Petrocca 2008, PMID 18328430]
Upstream: FOXO3 activates (+) BCL2L11 by transcription regulation [Dijkers 2000, PMID 11050388]
Upstream: Foxos activates (+) BCL2L11 by transcription regulation [Huang 2007, PMID 17646672]
Upstream: MAPK3 inhibits (-) BCL2L11 by phosphorylation [Puthalakath 2007, PMID 17604722]
Upstream: MAPK1 inhibits (-) BCL2L11 by phosphorylation [Puthalakath 2007, PMID 17604722]
Upstream: DDIT3 activates (+) BCL2L11 by dephosphorylation [Puthalakath 2007, PMID 17604722] [Malhi 2008, PMID 18471544]
Upstream: PP2A activates (+) BCL2L11 by dephosphorylation [Puthalakath 2007, PMID 17604722]
Upstream: DLC1 inhibits (-) BCL2L11 by physical interaction [Cory S 2002, PMID 12209154] [Puthalakath 2001, PMID 11546872]
Upstream: FOXO3 regulates (effect not stated) BCL2L11 by transcription regulation [Essafi 2005, PMID 15688014]
Upstream: MYC activates (+) BCL2L11 by transcription regulation [Cory S 2002, PMID 12209154]
Upstream: AP-1_I activates (+) BCL2L11 by transcription regulation [Whitfield 2001, PMID 11301023]
Upstream: FUS activates (+) BCL2L11 by transcription regulation [Malhi 2008, PMID 18471544]
Upstream: TNFR2 activates (+) BCL2L11 by transcription regulation [Malhi 2008, PMID 18471544]
Downstream: BCL2L11 inhibits (-) MCL1 by physical interaction [Hsu 1998, PMID 9731710] [Chen 2005, PMID 15694340]
Downstream: BCL2L11 inhibits (-) BCL2A1 by physical interaction [Chen 2005, PMID 15694340]
Downstream: BCL2L11 activates (+) VDAC1 by physical interaction [Sugiyama 2002, PMID 12118373]
Downstream: BCL2L11 inhibits (-) BCL2L2 by physical interaction [O'Connor 1998, PMID 9430630] [Hsu 1998, PMID 9731710]
Downstream: BCL2L11 inhibits (-) BCL2 by physical interaction [Hsu 1998, PMID 9731710]
Downstream: BCL2L11 inhibits (-) BCL2L1 by physical interaction [Hsu 1998, PMID 9731710] [O'Connor 1998, PMID 9430630]
Downstream: BCL2L11 activates (+) BAK1 by physical interaction [Letai 2002, PMID 12242151]
Downstream: BCL2L11 activates (+) BAX [Yamaguchi 2002, PMID 12198137] [Letai 2002, PMID 12242151] [Kuwana 2005, PMID 15721256]
Interacts with: AKT1 (Y2H) [PMID 17145710]; STAG2 (IP) [PMID 15855230]; DLC1 [PMID 11483992]; RACK1 (IP) [PMID 18420585]; IGKV2D-30 [PMID 15694340]; MCL1 (Y2H) [PMID 16213503, 16697956, 17145710]; PDS5A (IP) [PMID 15855230]; BCL2L1 (Y2H) [PMID 16697956, 17145710]; DYNLRB1 (Y2H) [PMID 10198631, 17145710]; BAX [PMID 19427863]; BCL2 (Y2H) [PMID 14517273, 17074758, 17145710]; BAD (IP) [PMID 19427863]; YWHAB (Y2H) [PMID 16282323, 17145710]; RAD21 (IP) [PMID 15855230]; PDS5B (IP) [PMID 15855230]; CDK4 (IP) [PMID 17353931]; HLA-B (IP) [PMID 17353931]; STAG1 (IP) [PMID 15855230]; BCL2L2 (Y2H) [PMID 15694340, 17145710]; BCL2A1 (Y2H) [PMID 16697956, 17145710]; MAGED1 (IP) [PMID 17353931]